Data on one enzyme class from the literature (BRENDA)
Reaction: dTDP-4-amino-4,6-dideoxy-alpha-D-glucose + 2-oxoglutarate = dTDP-4-dehydro-6-deoxy-alpha-D-glucose + L-glutamate

Matsuhashi, M.; Strominger, J.L. Thymidine diphosphate 4-acetamido-2,6-dideoxyhexoses. 3. Purification and properties of thymidine diphosphate 4-keto-6-deoxy-D-glucose transaminase from Escherichia coli strain B (1966), J. Biol. Chem., 241, 4738-4744.
Organisms: Escherichia coli, Escherichia coli B / ATCC 11303
Natural substrates and products: dTDP-4-dehydro-6-deoxy-D-glucose + L-glutamate <=> dTDP-4-amino-4,6-dideoxy-D-glucose + 2-oxoglutarate [Escherichia coli, Escherichia coli B / ATCC 11303]
Substrates and products: dTDP-4-dehydro-6-deoxy-D-glucose + L-glutamate <=> dTDP-4-amino-4,6-dideoxy-D-glucose + 2-oxoglutarate (specific for the substrates) [Escherichia coli, Escherichia coli B / ATCC 11303]; DL-glutamine, L-glutamine, D-glutamate, L-asparagine, DL-aspartate and L-alanine are inactive as amino donor, TDP-4-amino-4,6-dideoxy-D-galactose is inactive in the reverse reaction, neither pyruvate nor oxaloacetate can replace 2-oxoglutarate [Escherichia coli, Escherichia coli B / ATCC 11303]; TDP-4-amino-4,6-dideoxy-alpha-D-glucose + 2-oxoglutarate -> TDP-4-dehydro-6-deoxy-alpha-D-glucose + L-glutamate [Escherichia coli, Escherichia coli B / ATCC 11303]
Cofactors: pyridoxal 5'-phosphate (absolute requirement, Km is 0.00003 mM in reverse reaction, 0.00012 mM in forward reaction) [Escherichia coli]
KM: 0.032 mM for TDP-4-amino-4,6-dideoxy-alpha-D-glucose (38°C, pH 7.0-7.6) [Escherichia coli]; 0.14 mM for TDP-4-keto-6-deoxy-D-glucose (38°C, pH 7.0-7.6) [Escherichia coli]; 0.22 mM for 2-oxoglutarate (38°C, pH 7.0-7.6) [Escherichia coli]; 5.1 mM for L-glutamate (38°C, pH 7.0-7.6) [Escherichia coli]
Specific activity: 0.047 µmol/min/mg [Escherichia coli]
pH optimum: 6-8 [Escherichia coli]
Temperature optimum: 38 °C (assay at) [Escherichia coli]
Storage: 0°C or -15°C, partially purified enzyme, stable for several weeks [Escherichia coli]; 0°C, crude cell extract, stable for several days [Escherichia coli]
Purification: partial from strain B, 28fold [Escherichia coli]

Hwang, B.Y.; Lee, H.J.; Yang, Y.H.; Joo, H.S.; Kim, B.G. Characterization and investigation of substrate specificity of the sugar aminotransferase WecE from E. coli K12 (2004), Chem. Biol., 11, 915-925.
Organisms: Escherichia coli
Reaction and mechanism: dTDP-4-amino-4,6-dideoxy-alpha-D-glucose + 2-oxoglutarate = dTDP-4-dehydro-6-deoxy-alpha-D-glucose + L-glutamate (substrate specificity might be related to conserved motifs VLalpha, VLbeta, and VLgamma, around the active site)
Substrates and products: dTDP-4-dehydro-6-deoxy-D-glucose + L-glutamate -> dTDP-4-amino-4,6-dideoxy-D-galactose + 2-oxoglutarate; dTDP-4-dehydro-6-deoxy-D-mannose + L-glutamate -> dTDP-4-amino-6-deoxy-D-mannose + 2-oxoglutarate; no activity with dGDP-4-keto-6-deoxy-D-mannose, the nucleotide moiety is a key determinant for acceptor substrate specificity
Cofactors: pyridoxal 5'-phosphate (dependent on)
Inhibitors (-): (aminooxy)acetic acid (complete inhibition by a mixture of hydroxylamine, (aminooxy)acetic acid, and gabaculine as inhibitors specific for pyridoxal 5'-phosphate-dependent enzymes); gabaculine (complete inhibition by a mixture of hydroxylamine, (aminooxy)acetic acid, and gabaculine as inhibitors specific for pyridoxal 5'-phosphate-dependent enzymes); hydroxylamine (complete inhibition by a mixture of hydroxylamine, (aminooxy)acetic acid, and gabaculine as inhibitors specific for pyridoxal 5'-phosphate-dependent enzymes)
KM: kinetics in a coupled assay
Specific activity: activity measurement in a coupled assay with NADH-dependent L-GDH
Subunits: tetramer (4 * 44000, recombinant His6-tagged enzyme, SDS-PAGE, 4 * 44452, recombinant His6-tagged enzyme, nucleotide sequence calculation, 4 * 44465, recombinant His6-tagged enzyme, MALDI-TOF mass spectrometry)
Molecular weight: 44000 Da (4 * 44000, recombinant His6-tagged enzyme, SDS-PAGE, 4 * 44452, recombinant His6-tagged enzyme, nucleotide sequence calculation, 4 * 44465, recombinant His6-tagged enzyme, MALDI-TOF mass spectrometry); 44452 Da (4 * 44000, recombinant His6-tagged enzyme, SDS-PAGE, 4 * 44452, recombinant His6-tagged enzyme, nucleotide sequence calculation, 4 * 44465, recombinant His6-tagged enzyme, MALDI-TOF mass spectrometry); 44465 Da (4 * 44000, recombinant His6-tagged enzyme, SDS-PAGE, 4 * 44452, recombinant His6-tagged enzyme, nucleotide sequence calculation, 4 * 44465, recombinant His6-tagged enzyme, MALDI-TOF mass spectrometry); 180000 Da (recombinant His6-tagged enzyme, gel filtration)
pH optimum: 7.5
pH range: 5-9.5 (enzyme shows over 80% of maximal activity at pH 6.0 and pH 8.0, and very low activity below pH 5.0 and above pH 9.5)
Temperature optimum: 37 °C
Temperature range: 20-45 °C (25% of maximal activity at 45°C)
Cloning: gene WecC, amino acid sequence determination and analysis, overexpression of C-terminally His6-tagged enzyme in strain BL21(DE3), phylogenetic analysis
Purification: recombinant C-terminally His6-tagged enzyme from strain BL21(DE3) by nickel chelate and hydrophobic interaction chromatography

Wang, Y.; Xu, Y.; Perepelov, A.V.; Qi, Y.; Knirel, Y.A.; Wang, L.; Feng, L. Biochemical characterization of dTDP-D-Qui4N and dTDP-D-Qui4NAc biosynthetic pathways in Shigella dysenteriae type 7 and Escherichia coli O7 (2007), J. Bacteriol., 189, 8626-8635.
Organisms: Escherichia coli, Escherichia coli O7, Shigella dysenteriae
Substrates and products: dTDP-4-dehydro-6-deoxy-D-glucose + glycine -> dTDP-4-amino-4,6-dideoxy-D-galactose + glyoxylate (L-glycine, poor amino donor) [Shigella dysenteriae]; dTDP-4-dehydro-6-deoxy-D-glucose + L-alanine -> dTDP-4-amino-4,6-dideoxy-D-galactose + pyruvate (L-alanine, poor amino donor) [Escherichia coli, Shigella dysenteriae, Escherichia coli O7]; dTDP-4-dehydro-6-deoxy-D-glucose + L-glutamate -> dTDP-4-amino-4,6-dideoxy-D-galactose + 2-oxoglutarate (co-substrate L-glutamate, 84.9% conversion rate) [Shigella dysenteriae]; dTDP-4-dehydro-6-deoxy-D-glucose + L-glutamate -> dTDP-4-amino-4,6-dideoxy-D-galactose + 2-oxoglutarate (co-substrate L-glutamate, 85.5% conversion rate) [Escherichia coli, Escherichia coli O7]; dTDP-4-dehydro-6-deoxy-D-glucose + L-glutamine -> dTDP-4-amino-4,6-dideoxy-D-galactose + 2-oxoglutamine (co-substrate L-glutamine, 15.9% conversion rate) [Escherichia coli, Escherichia coli O7]; dTDP-4-dehydro-6-deoxy-D-glucose + L-glutamine -> dTDP-4-amino-4,6-dideoxy-D-galactose + 2-oxoglutamine (co-substrate L-glutamine, 74.1% conversion rate) [Shigella dysenteriae]
Inhibitors (-): Co2+ (20% conversion in presence of Co2+) [Escherichia coli]; Co2+ (3.9% conversion in presence of Co2+) [Shigella dysenteriae]; Fe2+ [Escherichia coli, Shigella dysenteriae]; Mn2+ [Escherichia coli, Shigella dysenteriae]; not inhibitory: Mg2+, EDTA [Escherichia coli, Shigella dysenteriae]
KM: 0.0458 mM for dTDP-4-dehydro-6-deoxy-D-glucose (pH 7.4, 37°C) [Escherichia coli]; 0.98 mM for dTDP-4-dehydro-6-deoxy-D-glucose (pH 7.4, 37°C) [Shigella dysenteriae]
kcat: 0.74 s-1 for dTDP-4-dehydro-6-deoxy-D-glucose (pH 7.4, 37°C) [Shigella dysenteriae]; 5.66 s-1 for dTDP-4-dehydro-6-deoxy-D-glucose (pH 7.4, 37°C) [Escherichia coli]
Cloning: expression with His-tag [Escherichia coli, Shigella dysenteriae]

Burgie, E.S.; Holden, H.M. Molecular architecture of DesI: a key enzyme in the biosynthesis of desosamine (2007), Biochemistry, 46, 8999-9006.
Organisms: Streptomyces venezuelae
Natural substrates and products: dTDP-4-dehydro-6-deoxy-alpha-D-glucopyranose + L-glutamate -> dTDP-4-amino-4,6-dideoxy-alpha-D-glucopyranose + 2-oxoglutarate (the enzyme is involved in biosynthesis of desosamine)
Substrates and products: dTDP-4-dehydro-6-deoxy-alpha-D-glucopyranose + L-glutamate -> dTDP-4-amino-4,6-dideoxy-alpha-D-glucopyranose + 2-oxoglutarate (the two active sites of the enzyme are located in clefts at the subunit/subunit interface. Electron density corresponding to the bound product demonstrates a covalent bond between the amino group of the product and C-4' of the pyridoxal 5'-phosphate cofactor)
Cofactors: pyridoxal 5'-phosphate (a pyridoxal-phosphate protein)
Subunits: dimer (each subunit of the dimeric enzyme contains 12 alpha-helices and 14 alpha-strands)
pH optimum: 7.5 (assay at)
Temperature optimum: 37 °C (assay at)
Crystal structure: hanging drop method of vapor diffusion. The structure of DesI is solved in complex with its product, dTDP-4-amino-4,6-dideoxyglucose, to a nominal resolution of 2.1 A. Each subunit of the dimeric enzyme contains 12 alpha-helices and 14 alpha-strands. Crystals belong to the space group P2(1)2(1)2(1) with unit cell dimensions of 59.5 A, 66.8 A, 242.0 A and one dimer per asymmetric unit. Crystal dimensions are typically 1 mm * 0.6 mm * 0.2 mm

Pandey, R.; Parajuli, P.; Chu, L.; Darsandhari, S.; Sohng, J. Biosynthesis of amino deoxy-sugar-conjugated flavonol glycosides by engineered Escherichia coli (2015), Biochem. Eng. J., 101, 191-199.
Organisms: Escherichia coli
Application: synthesis (engineering of Escherichia coli to divert the flow of carbon flux from glucose-1-phosphate to thymidine diphosphate 4-keto 4,6-dideoxy-D-glucose (dTKDG), an intermediate of various dTDP-sugars. Glucose phosphate isomerase, glucose-6-phosphate dehydrogenase and uridylyltransferase genes are deleted while dTDP-D-glucose synthase and dTDP-Dglucose 4,6-dehydratase are overexpressed to produce a pool of dTKDG in the cell cytosol. The flow of dTKDG is further diverted to dTDP-D-viosamine, dTDP 4-amino 4,6-dideoxy-D-galactose, and dTDP 3-amino 3,6-dideoxy-D-galactose sugars using sugar aminotransferases gerB, wecE, and fdtB, respectively, from different sources. These sugar moieties are transferred to the 3-hydroxyl position of quercetin and kaempferol with the help of Arabidopsis thaliana glycosyltransferase ArGT3)

Enzyme: EC 2.6.1.33: dTDP-4-amino-4,6-dideoxy-D-glucose transaminase.
Class: Transferases > Transferring nitrogenous groups > Transaminases
Synonyms: aminotransferase, thymidine diphospho-4-amino-4,6-dideoxyglucose, DesI, SAT, sugar aminotransferase, TDP-4-keto-6-deoxy-D-glucose transaminase, thymidine diphospho-4-amino-4,6-dideoxyglucose aminotransferase, thymidine diphospho-4-amino-6-deoxyglucose aminotransferase, thymidine diphospho-4-keto-6-deoxy-D-glucose transaminase, thymidine diphospho-4-keto-6-deoxy-D-glucose-glutamic transaminase, VioA, WecE
MetaCyc pathways: dTDP-D-desosamine biosynthesis; dTDP-N-acetylthomosamine biosynthesis; dTDP-N-acetylviosamine biosynthesis
BRENDA pathways: dTDPLrhamnose biosynthesis; macrolide antibiotic biosynthesis
KEGG pathways: Biosynthesis of secondary metabolites; Polyketide sugar unit biosynthesis
Hwang 2004, Protein: gene WecC
Hwang 2004, Names used: SAT; sugar aminotransferase; WecE
Wang 2007, Protein: strain type 7 [Shigella dysenteriae]
Wang 2007, Names used: VioA [Escherichia coli, Shigella dysenteriae]
Burgie 2007, Protein: desI (Q9ZGH0)
Burgie 2007, Names used: DesI
Pandey 2015, Protein: wecE (P27833)
Pandey 2015, Names used: WecE